mab-21 family protein
KEGG ortholog K23092
Symbol: MAB21

Diseases
* Microphthalmia, syndromic (H02170)
* Cerebellar, ocular, craniofacial, and genital syndrome (H02496)

Functional classification
* KEGG Orthology (KO) > Not Included in Pathway or Brite > Unclassified: signaling and cellular processes > Signaling proteins

Genes in model organisms
* Homo sapiens (human): MAB21L2, MAB21L3, MAB21L1
* Mus musculus (house mouse): Mab21l1, Mab21l2, Mab21l3
* Drosophila melanogaster (fruit fly): mab-21, CG4766
* Caenorhabditis elegans (nematode): mab-21
* Rattus norvegicus (rat): Mab21l3, Mab21l2, Mab21l1
* Danio rerio (zebrafish): mab21l2, mab21l1, mab21l3

References
* de Oliveira Mann CC et al. Structural and biochemical characterization of the cell fate determining nucleotidyltransferase fold protein MAB21L1. Sci Rep 6:27498 (2016) PMID:27271801
* Mariani M et al. Two murine and human homologs of mab-21, a cell fate determination gene involved in Caenorhabditis elegans neural development. Hum Mol Genet 8:2397-406 (1999) PMID:10556287
* Takahashi C et al. mab21-l3 regulates cell fate specification of multiciliate cells and ionocytes. Nat Commun 6:6017 (2015) PMID:25598413
